myo18b (ZFIN:ZDB-GENE-111111-8)
Organism: Danio rerio
Type: Gene Ontology causal activity model

Annotated activities:
- myo18b acts causally upstream of or within sarcomerogenesis [mutant phenotype: PMID 28104788]
- myo18b acts causally upstream of or within myofibril assembly [mutant phenotype: PMID 27879346]